Pathway figure: Targeting Adenylate Cyclase Family: New Concept of Targeted Cancer Therapy
Paper: Targeting Adenylate Cyclase Family: New Concept of Targeted Cancer Therapy. Rui Guo, et al. Front Oncol. 2022;12:829212. PMC9271773, F5
Text mining of the figure suggests these Homo sapiens genes: MEG3, MYC, SIRT6, EGFR
Text mining of the figure suggests these Mus musculus genes: Meg3, Myc, Bc1, Sirt6, Egfr

Caption: ADCY family roles in cancer recurrence and prognosis. cAMP inhibits cancer formation by blocking extracellular signal-regulated kinase (ERK), inhibiting the antiapoptotic proteins Bcl2 and Bcl-XI, upregulating the cancer suppressor gene p53, inhibiting the oncogenes c-myc and erbB-2, and inhibiting the regulation of the angiogenic pathway by VEGF, TGF-β, and EGFR. However, many cancers exhibit lower AC levels and lower cAMP levels, promoting cancer formation as well as cancer cell proliferation, reducing apoptosis, and even promoting neovascularization, cancer cell migration, and invasion.
